Ligand: barasertib-hQPA
Type: synthetic organic

Targets:
1. aurora kinase B [AURKB] (inhibitor, inhibition, selective; pIC50 9.0; human; This data refers to Compound 7 in Table 7 of the listed reference.; PMID 19320489)
2. aurora kinase B [AURKB] (inhibitor, inhibition; pKd 8.3; human; PMID 22037378)